Reaction: PMF (MNXM01) [side 1] + Zn(2+) (MNXM729215) [side 2] + K(+) (MNXM95) [side 1] = PMF (MNXM01) [side 2] + Zn(2+) (MNXM729215) [side 1] + K(+) (MNXM95) [side 2]
Mass and charge balanced. Transport between compartments.
Compounds:
- PMF (MNXM01; mnx:PMF), H, charge 1, SMILES [H+]
- Zn(2+) (MNXM729215; chebi:29105), Zn, charge 2, SMILES [Zn+2]
- K(+) (MNXM95; chebi:29103), K, charge 1, SMILES [K+]

The same reaction in each source database:
- BiGG: H+ [cytosol] + Potassium [cytosol] + Zinc [extracellular] = Zinc [cytosol] + H+ [extracellular] + Potassium [extracellular]
- BiGG: H+ [cytosol] + Potassium [cytosol] + Zinc [periplasm] = Zinc [cytosol] + H+ [periplasm] + Potassium [periplasm]
- ModelSEED: Zn2+ [inside] + H+ [outside] + K+ [outside] = Zn2+ [outside] + H+ [inside] + K+ [inside]
- VMH: h [extracellular] + potassium [extracellular] + Zinc [cytosol] => h [cytosol] + potassium [cytosol] + Zinc [extracellular]
- VMH: h [periplasm] + potassium [periplasm] + Zinc [cytosol] => h [cytosol] + potassium [cytosol] + Zinc [periplasm]

Names: Zinc transport out via antiport; Zinc transport out via antiport (periplasm); ZN2t4; zinc transport out via antiport

Source identifiers: BiGG ZN2t4, BiGG ZN2t4pp, ModelSEED rxn05315, VMH ZN2t4, VMH ZN2t4pp
MetaNetX MNXR105279
